Alanine and aspartate metabolism
Organism: Bos taurus. WikiPathways WP3262.
This pathway was inferred from Homo sapiens pathway WP106 with a 29.0% conversion rate.
Classified as: amino acid metabolic pathway; alanine, aspartate and glutamate metabolic pathway

Originally based on KEGG: http://www.genome.ad.jp/dbget-bin/show pathway?rno00252
Edited by Sebastien Burel.

How the pathway is wired:
- [Glycolysis & gluconeogenesis] -> Pyruvate (dashed line)
- Pyruvate <-> L-Alanine (catalysed by 2.6.1.12)
- L-Alanine -> [Cyanoamino acid metabolism] + [D-Ala metabolism] + [Selenoamino acid metabolism] (dashed line)
- L-Alanine -> L-Alanyl-tRNA (catalysed by 6.1.1.7)
- L-Alanine <-> Pyruvate (catalysed by AGXT)
- L-Alanine <-> Pyruvate (catalysed by GPT)
- L-Alanine is linked to L-aspartate + b-Alanine (catalysed by 4.1.1.12)
- L-Alanyl-tRNA -> Protein
- L-aspartate -> [Nicotinate and nicotinamide metabolism] (dashed line)
- L-aspartate -> [Glycine, serine and threonine metabolism] (dashed line)
- L-aspartate -> [Lysine biosynthesis] (dashed line)
- L-aspartate -> [beta-Alanine metabolism] (dashed line)
- L-aspartate -> [Urea cycel and metabolism of amino groups] (dashed line)
- L-aspartate -> [Arginine and Proline metabolism] (dashed line)
- L-aspartate is linked to N-Carbamoyl-L-aspartate (catalysed by 2.1.3.2)
- L-aspartate -> Adenylosuccinate (catalysed by 6.3.4.4)
- L-aspartate -> L-Argininosuccinate (catalysed by ASS1)
- L-aspartate -> D-aspartate (catalysed by 5.1.1.13)
- L-aspartate -> Oxaloacetate (catalysed by (GOT2, GOT1))
- L-aspartate is linked to Oxaloacetate (catalysed by (1.4.3.2, 1.4.3.16))
- L-aspartate <-> L-Asparagine (catalysed by (3.5.1.38, 3.5.1.1))
- L-aspartate -> L-Asparagine (catalysed by 6.3.1.1)
- L-aspartate <-> L-Asparagine (catalysed by 6.3.5.4)
- L-aspartate -> L-Asparagine acid:tRNA (Asn) complex (catalysed by DARS (DARS1))
- N-Carbamoyl-L-aspartate is linked to L-aspartate (catalysed by 3.5.1.7)
- Adenylosuccinate <-> Fumarate (also taking part, side not shown in the drawing: L-aspartate, L-Argininosuccinate; catalysed by 4.3.2.2)
- Fumarate -> [Nicotinate and nicotinamide metabolism] (dashed line)
- D-aspartate -> Oxaloacetate (catalysed by (1.4.3.15, 1.4.3.1))
- Oxaloacetate <-> Pyruvate (catalysed by PC)
- Oxaloacetate -> Citric acid
- Citric acid -> 2-Oxoglutarate
- 2-Oxoglutarate -> Succinate
- Succinate <-> Fumarate
- L-Asparagine <-> 2-Oxosuccinamate (catalysed by 2.6.1.14)
- L-Asparagine -> L-Asparagine acid:tRNA (Asn) complex (catalysed by 6.1.1.22)
- 2-Oxosuccinamate -> Oxaloacetate (catalysed by 3.5.1.3)
- L-Asparagine acid:tRNA (Asn) complex -> L-Asparagine acid:tRNA (Asn) complex (catalysed by 6.3.5.6)
- D-Alanine <-> L-Alanine (catalysed by 5.1.1.1)
- [Reductive carboxylate cycle (CO2 fixation)] -> L-Alanine (dashed line)
- [Pyrimidine metabolism] -> b-Alanine (dashed line)
- b-Alanine -> [Pantothenate and CoA biosynthesis] (dashed line)
- b-Alanine <-> Carnosine (catalysed by 6.3.2.11)
- b-Alanine <-> Carnosine (catalysed by 3.4.13.3)
- [Fatty acid metabolism] -> Acetyl-CoA (dashed line)
- Acetyl-CoA <-> O-Acetylcarnitine (catalysed by 2.3.1.7)
- Acetyl-CoA -> Citric acid
- Malonate semialdehyde -> b-Alanine (catalysed by (ABAT, 2.6.1.18))
- Malonate semialdehyde -> Acetyl-CoA (catalysed by 1.2.1.18)
- L-Aspartic acid:tRNA(Asp) complex is linked to L-aspartate (catalysed by DARS (DARS1))
- [Histidine metabolism] -> L-aspartate (dashed line)
- Malate <-> Oxaloacetate
- Malate <-> Fumarate
- N-Acetyl-L-aspartate -> L-aspartate (catalysed by ASPA)
- [Reductive carboxylate cycle (CO2 fixation)] -> Oxaloacetate (dashed line)

Members (12): GOT2, ASL, ABAT, DARS1, ASPA, AGXT, GPT, GAD2, GAD1, ASS1, PC, GOT1

Compounds: Pyruvate, L-Alanine, N-Carbamoyl-L-aspartate, D-Alanine, b-Alanine, L-Asparagine acid, Acetyl-CoA, L-Aspartic acid, N-Acetyl-L-aspartate, Malate, Succinate, Malonate semialdehyde, Citric acid, Adenylosuccinate, Oxaloacetate, L-Asparagine, 2-Oxoglutarate, O-Acetylcarnitine, Carnosine, D-aspartate, Fumarate, L-aspartate, 2-Oxosuccinamate, L-Argininosuccinate

Linked pathways: Fatty acid metabolism; Lysine biosynthesis; Glycine, serine and threonine metabolism; Pyrimidine metabolism; D-Ala metabolism; Cyanoamino acid metabolism; beta-Alanine metabolism; Urea cycel and metabolism of amino groups; Histidine metabolism; Arginine and Proline metabolism; Pantothenate and CoA biosynthesis; Selenoamino acid metabolism; Nicotinate and nicotinamide metabolism; Glycolysis & gluconeogenesis; Reductive carboxylate cycle (CO2 fixation)
Diagram labels: Citrate cycle (TCA cycle)
References:
- Wu G (1998) Intestinal mucosal amino acid catabolism. J Nutr. PMID 9687539
- Curien G et al. (2009) Understanding the regulation of aspartate metabolism using a model based on measured kinetic parameters. Mol Syst Biol. PMID 19455135